MNXR124059: tellurite:Na+ symport

Reaction: tellurite [side 1] + Na(+) [side 1] = tellurite [side 2] + Na(+) [side 2]
Mass and charge balanced. Transport between compartments.
Compounds:
- tellurite (MNXM1094276; chebi:30477), O3Te, charge -2, SMILES O=[Te]([O-])[O-]
- Na(+) (MNXM27; chebi:29101), Na, charge 1, SMILES [Na+]

The same reaction in each source database:
- MetaCyc TRANS-RXN0-576 (tellurite:Na+ symport): tellurite [outside] + Na+ [outside] <=> tellurite [inside] + Na+ [inside]
- Rhea 68940: tellurite(in) + Na(+)(in) = tellurite(out) + Na(+)(out)
- ModelSEED rxn44390 (tellurite:Na+ symport): Na+ [outside] + TeO2 [outside] = Na+ [inside] + TeO2 [inside]
